Model for the role of Bur1-Bur2 in the DNA replication stress response
The Transcription Elongation Factor Bur1-Bur2 Interacts with Replication Protein A and Maintains Genome Stability during Replication Stress. Emanuel Clausing, et al. J Biol Chem. 2010 Dec 31;285(53):41665-41674. PMC3009894, F8

Model for the role of Bur1-Bur2 in the DNA replication stress response. During S phase, stalled replication forks expose ssDNA, which is recognized by RPA. Stalled replication forks are transiently stabilized by the Mec1-dependent S phase checkpoint, which suppresses untimely initiation of homologous recombination at the replication fork. In the absence of MEC1, stalled replication forks collapse, and the Rad52 recombination protein is recruited as evidenced by the formation of Rad52 foci. Both the Rad52 and Mec1 pathways are controlled by RPA. Mutation of BUR1 leads to an increase in Rad52 foci during replication stress, suggesting that the Bur1-Bur2 complex contributes to stabilization of stalled replication forks. The suppression of Δmec1 HU sensitivity by bur1 mutation indicates that Bur1 directs stalled replication forks down the Mec1-dependent pathway. Furthermore, the synergistic MMS sensitivity of bur1 mutations with Δrad52, Δxrs2, and Δmec1 indicates that Bur1 also plays a role in directing repair of MMS-induced lesion by the base/nucleotide excision repair (BER/NER) pathways rather than by homologous recombination.

Candidate Homo sapiens genes, from OCR of the figure and alias matching: NR1H2, ATR, RAD52
